Category: Serine/threonine-protein kinase
Organism: Homo sapiens
Source: UniProt keyword, keyword

Members (386):
1. AAK1, AATK, ACVR1, ACVR1B, ACVR1C, ACVR2A, ACVR2B, ACVRL1, ADCK1, ADCK2, ADCK5, AKT1, AKT2, AKT3, ALPK1, ALPK2, ALPK3, AMHR2, ANKK1, ARAF, ATM, ATR, AURKA, AURKB, AURKC, BCR, BMP2K, BMPR1A, BMPR1B, BMPR2, BRAF, BRSK1, BRSK2, BUB1, BUB1B, CAMK1, CAMK1D, CAMK1G, CAMK2A, CAMK2B, CAMK2D, CAMK2G, CAMK4, CAMKK1, CAMKK2, CASK, CDC42BPA, CDC42BPB, CDC42BPG, CDC7
2. CDK1, CDK10, CDK11A, CDK11B, CDK12, CDK13, CDK14, CDK15, CDK16, CDK17, CDK18, CDK19, CDK2, CDK20, CDK3, CDK4, CDK5, CDK6, CDK7, CDK8, CDK9, CDKL1, CDKL2, CDKL3, CDKL4, CDKL5, CHEK1, CHEK2, CHUK, CILK1, CIT, CLK1, CLK2, CLK3, CLK4, CSNK1A1, CSNK1A1L, CSNK1D, CSNK1E, CSNK1G1, CSNK1G2, CSNK1G3, CSNK2A1, CSNK2A2, CSNK2A3, DAPK1, DAPK2, DAPK3, DCAF1, DCLK1
3. DCLK2, DCLK3, DMPK, DSTYK, DYRK1A, DYRK1B, DYRK2, DYRK3, DYRK4, EEF2K, EIF2AK1, EIF2AK2, EIF2AK3, EIF2AK4, ERN1, ERN2, FAM20C, FASTK, GAK, GRK1, GRK2, GRK3, GRK4, GRK5, GRK6, GRK7, GSK3A, GSK3B, HASPIN, HIPK1, HIPK2, HIPK3, HIPK4, HUNK, IKBKB, IKBKE, IRAK1, IRAK4, KALRN, KSR1, KSR2, LATS1, LATS2, LIMK1, LIMK2, LMTK2, LMTK3, LRRK1, LRRK2, MAK
4. MAP2K1, MAP2K2, MAP2K3, MAP2K4, MAP2K5, MAP2K6, MAP2K7, MAP3K1, MAP3K10, MAP3K11, MAP3K12, MAP3K13, MAP3K14, MAP3K15, MAP3K19, MAP3K2, MAP3K20, MAP3K21, MAP3K3, MAP3K4, MAP3K5, MAP3K6, MAP3K7, MAP3K8, MAP3K9, MAP4K1, MAP4K2, MAP4K3, MAP4K4, MAP4K5, MAPK1, MAPK10, MAPK11, MAPK12, MAPK13, MAPK14, MAPK15, MAPK3, MAPK4, MAPK6, MAPK7, MAPK8, MAPK9, MAPKAPK2, MAPKAPK3, MAPKAPK5, MARK1, MARK2, MARK3, MARK4
5. MAST1, MAST2, MAST3, MAST4, MASTL, MELK, MINK1, MKNK1, MKNK2, MOK, MOS, MTOR, MYLK, MYLK2, MYLK3, MYLK4, MYO3A, MYO3B, NEK1, NEK10, NEK11, NEK2, NEK3, NEK4, NEK5, NEK6, NEK7, NEK8, NEK9, NIM1K, NLK, NRK, NUAK1, NUAK2, OBSCN, OXSR1, PAK1, PAK2, PAK3, PAK4, PAK5, PAK6, PASK, PBK, PDIK1L, PDPK1, PDPK2P, PHKG1, PHKG2, PIK3CA
6. PIK3CG, PIK3R4, PIM1, PIM2, PIM3, PINK1, PKMYT1, PKN1, PKN2, PKN3, PLK1, PLK2, PLK3, PLK4, PNCK, PRKAA1, PRKAA2, PRKACA, PRKACB, PRKACG, PRKCA, PRKCB, PRKCD, PRKCE, PRKCG, PRKCH, PRKCI, PRKCQ, PRKCZ, PRKD1, PRKD2, PRKD3, PRKDC, PRKG1, PRKG2, PRKX, PRKY, PRP4K, PSKH1, PSKH2, RAF1, RIOK1, RIOK2, RIOK3, RIPK1, RIPK2, RIPK3, RIPK4, ROCK1, ROCK2
7. RPS6KA1, RPS6KA2, RPS6KA3, RPS6KA4, RPS6KA5, RPS6KA6, RPS6KB1, RPS6KB2, RPS6KC1, RPS6KL1, RSKR, SBK1, SBK2, SBK3, SGK1, SGK2, SGK3, SIK1, SIK2, SIK3, SLK, SMG1, SNRK, SPEG, SRPK1, SRPK2, SRPK3, STK10, STK11, STK16, STK17A, STK17B, STK24, STK25, STK26, STK3, STK31, STK32A, STK32B, STK32C, STK33, STK35, STK36, STK38, STK38L, STK39, STK4, STK40, TAF1, TAOK1
8. TAOK2, TAOK3, TBK1, TESK1, TESK2, TGFBR1, TGFBR2, TLK1, TLK2, TNIK, TNK2, TNNI3K, TP53RK, TRIO, TRPM6, TRPM7, TSSK1B, TSSK2, TSSK3, TSSK4, TSSK6, TTBK1, TTBK2, TTK, TTN, UHMK1, ULK1, ULK2, ULK3, ULK4, VRK1, VRK2, WNK1, WNK2, WNK3, WNK4